Bupirimate: biotransformation pathway (enviPath, EAWAG-SOIL)

The aerobic degradation of bupirimate has been studied in several studies. A total of six different soil types was used at different temperatures (15, 25 and 35 °C), with single and multiple application rates between 0.84 and 10 kg as/ha using formulated and non-formulated bupirimate. Under aerobic conditions, bupirimate degrades to ethirimol by cleavage of the sulphamate group, or to de-ethylated bupirimate (DE-B, 5-butyl-2- amino-6-methylpyrimidin-4-yl dimethyl sulphamate) by N-dealkylation of the 2-ethylamino moiety. DE-B and ethirimol further degrade to de-ethylated ethirimol (DE-E, 5-butyl-2-amino-6-methylpyrimidin-4-ol). An intermediate metabolite of ethirimol is tri-hydroxylated ethirimol.